Curated chemical-gene interactions, Comparative Toxicogenomics Database
Organism: Mus musculus

The compound results in increased expression of mRNA:
- Cyp3a11, Cyp4a14 (PMID 37267213)

The compound results in increased expression of protein:
- Dclk1, Pou2f3 (PMID 35509122)

The compound results in increased activity of protein:
- Ffar3 (PMID 35509122)
- Nr1i2 (PMID 37267213)

The compound results in increased secretion of protein:
- Il25 (PMID 35509122)

Interactions in context:
- the compound inhibits the reaction [Dietary Fats results in decreased expression of CLDN1 mRNA] (PMID 35509122)
- [pentabromodiphenyl ether co-treated with the compound] results in increased expression of CYP1A2 mRNA (PMID 37267213)
- [pentabromodiphenyl ether co-treated with the compound] results in increased expression of CYP3A11 mRNA (PMID 37267213)
- [pentabromodiphenyl ether co-treated with the compound] results in increased expression of CYP4A14 mRNA (PMID 37267213)
- 3-Hydroxybutyric Acid inhibits the reaction [the compound results in increased activity of FFAR3 protein] (PMID 35509122)
- the compound inhibits the reaction [Dietary Fats results in decreased expression of IL10 mRNA] (PMID 35509122)
- the compound inhibits the reaction [pentabromodiphenyl ether results in increased expression of IL10 mRNA] (PMID 37267213)
- the compound inhibits the reaction [pentabromodiphenyl ether results in increased expression of IL12B mRNA] (PMID 37267213)
- the compound inhibits the reaction [Dietary Fats results in decreased expression of IL13 mRNA] (PMID 35509122)
- the compound inhibits the reaction [Dietary Fats results in increased expression of IL1B mRNA] (PMID 35509122)
- 3-Hydroxybutyric Acid inhibits the reaction [the compound results in increased secretion of IL25 protein] (PMID 35509122)
- the compound inhibits the reaction [Dietary Fats results in decreased secretion of IL25 protein] (PMID 35509122)
- the compound inhibits the reaction [Dietary Fats results in decreased expression of IL33 mRNA] (PMID 35509122)
- the compound inhibits the reaction [Dietary Fats results in decreased expression of IL4 mRNA] (PMID 35509122)
- the compound inhibits the reaction [Dietary Fats results in decreased expression of IL5 mRNA] (PMID 35509122)
- the compound inhibits the reaction [Dietary Fats results in increased expression of IL6 mRNA] (PMID 35509122)
- the compound inhibits the reaction [pentabromodiphenyl ether results in increased expression of NQO1 mRNA] (PMID 37267213)
- NR1I2 protein results in increased susceptibility to the compound (PMID 37267213)
- the compound inhibits the reaction [Dietary Fats results in decreased expression of OCLN mRNA] (PMID 35509122)
- the compound inhibits the reaction [Dietary Fats results in increased expression of TLR4 mRNA] (PMID 35509122)
- the compound inhibits the reaction [Dietary Fats results in increased expression of TNF mRNA] (PMID 35509122)

Effects on cell and tissue processes:
- [Arsenic affects carboxylic acid metabolic process] which results in increased abundance of the compound, in Serum (PMID 37888683)
- GW 4064 inhibits the reaction [[Arsenic affects carboxylic acid metabolic process] which results in increased abundance of the compound], in Serum (PMID 37888683)
- [Dextran Sulfate affects indole metabolic process] which results in decreased abundance of the compound, in Colon (PMID 37385329)
- [Dextran Sulfate affects indole metabolic process] which results in decreased abundance of the compound, in Feces (PMID 37385329)
- [Dextran Sulfate affects indole metabolic process] which results in decreased abundance of the compound, in Plasma (PMID 37385329)
- triclocarban affects the reaction [[Dextran Sulfate affects indole metabolic process] which results in decreased abundance of the compound], in Colon (PMID 37385329)
- the compound inhibits the reaction [Dietary Fats results in increased leukocyte chemotaxis involved in inflammatory response], in Adipose Tissue, Adipocytes, Leukocytes (PMID 35509122)
- the compound inhibits the reaction [pentabromodiphenyl ether results in increased positive regulation of apoptotic process], in Liver (PMID 37267213)
- the compound inhibits the reaction [Dietary Fats results in increased production of molecular mediator involved in inflammatory response], in Adipose Tissue, Adipocytes (PMID 35509122)

Compound: 3-(indol-3-yl)propionic acid (MeSH C095446)
